Haecon_GEMv05: Estrogen metabolism
Organism: Haemonchus contortus
57 reactions and 22 genes.

1. MAR02029, EC 1.14.14.1
   2 H+ + O2 + testosterone -> 19-hydroxytestosterone + H2O  (cytosol)
   Genes: V3C99_008127 or V3C99_012815 or V3C99_013232 or V3C99_013894 or V3C99_015041 or V3C99_015153

2. MAR02030, EC 1.14.14.1
   19-hydroxytestosterone + 2 H+ + O2 -> 19-oxo-testosterone + 2 H2O  (cytosol)
   Genes: V3C99_008127 or V3C99_012815 or V3C99_013232 or V3C99_013894 or V3C99_015041 or V3C99_015153

3. MAR02031, EC 1.14.14.1
   19-oxo-testosterone + NADPH + O2 -> estradiol-17beta + formate + H2O + NADP+  (cytosol)
   Genes: V3C99_008127 or V3C99_012815 or V3C99_013232 or V3C99_013894 or V3C99_015041 or V3C99_015153

4. MAR02042, EC 1.14.14.1
   estradiol-17beta + H+ + NADPH + O2 -> 2-hydroxyestradiol-17beta + H2O + NADP+  (cytosol)
   Genes: V3C99_008127 or V3C99_012815 or V3C99_013232 or V3C99_013894 or V3C99_015041 or V3C99_015153
   Evidence: PMID 9380738

5. MAR02099, EC 1.11.1.7, 1.11.1.8, 1.11.2.2
   17beta-estradiol-2,3-semiquinone + 2 H2O <-> 2-hydroxyestradiol-17beta + H+ + H2O2  (cytosol)
   Genes: V3C99_007942

6. MAR02046, EC 1.14.13.67
   estradiol-17beta + H+ + NADPH + O2 -> 4-hydroxy-17beta-estradiol + H2O + NADP+  (cytosol)
   Genes: V3C99_008127
   Evidence: PMID 1449532, 9380738

7. MAR02088, EC 1.11.1.7, 1.11.1.8, 1.11.2.2
   17beta-estradiol-3,4-semiquinone + 2 H2O <-> 4-hydroxy-17beta-estradiol + H2O2  (cytosol)
   Genes: V3C99_007942

8. 19-hydroxyandrostenedione,NADPH---hemoprotein reductase:oxygen 19-oxidoreductase, EC 1.14.14.1
   4-androstene-3,17-dione + 2 H+ + O2 -> 19-hydroxyandrostenedione + H2O  (cytosol)
   Genes: V3C99_008127 or V3C99_012815 or V3C99_013232 or V3C99_013894 or V3C99_015041 or V3C99_015153

9. MAR02033, EC 1.14.14.1
   19-hydroxyandrostenedione + 2 H+ + O2 -> 19-oxoandrostenedione + 2 H2O  (cytosol)
   Genes: V3C99_008127 or V3C99_012815 or V3C99_013232 or V3C99_013894 or V3C99_015041 or V3C99_015153

10. 19-oxoandrostenedione,NADPH---hemoprotein reductase:oxygen oxidoreductase (aromatizing, formate-forming), EC 1.14.14.1
   19-oxoandrostenedione + NADPH + O2 -> estrone + formate + H2O + NADP+  (cytosol)
   Genes: V3C99_008127 or V3C99_012815 or V3C99_013232 or V3C99_013894 or V3C99_015041 or V3C99_015153

11. Estradiol-17beta:NADP+ 17-oxidoreductase, EC 1.1.1.62
   estrone + H+ + NADPH -> estradiol-17beta + NADP+  (cytosol)
   Genes: V3C99_001435 or V3C99_015840 or V3C99_019223
   Evidence: PMID 19027824

12. MAR02049, EC 1.14.13.67
   estrone + H+ + NADPH + O2 -> 4-hydroxyestrone + H2O + NADP+  (cytosol)
   Genes: V3C99_008127
   Evidence: PMID 9380738, 1449532

13. MAR02076, EC 1.11.1.7, 1.11.1.8, 1.11.2.2
   4-hydroxyestrone + H+ + H2O2 <-> estrone-3,4-semiquinone + 2 H2O  (cytosol)
   Genes: V3C99_007942

14. MAR02079
   estrone-3,4-semiquinone + O2 -> estrone-3,4-quinone + H+ + O2-  (cytosol)
   Evidence: PMID 9380738

15. MAR02083, EC 2.5.1.18
   4-hydroxyestrone-2-S-glutathione <-> estrone-3,4-quinone + GSH  (cytosol)
   Genes: V3C99_001285 or V3C99_002273 or V3C99_008196 or V3C99_010488 or V3C99_011365 or V3C99_011366 or V3C99_011368 or V3C99_011369 or V3C99_011370 or V3C99_011371 or V3C99_011372 or V3C99_018865
   Evidence: PMID 9380738, 12119004

16. MAR02068, EC 2.5.1.18
   2-hydroxyestrone-1-S-glutathione <-> estrone-2,3-quinone + GSH  (cytosol)
   Genes: V3C99_001285 or V3C99_002273 or V3C99_008196 or V3C99_010488 or V3C99_011365 or V3C99_011366 or V3C99_011368 or V3C99_011369 or V3C99_011370 or V3C99_011371 or V3C99_011372 or V3C99_018865
   Evidence: PMID 9380738, 12119004

17. MAR02072, EC 2.5.1.18
   2-hydroxyestrone-4-S-glutathione <-> estrone-2,3-quinone + GSH  (cytosol)
   Genes: V3C99_001285 or V3C99_002273 or V3C99_008196 or V3C99_010488 or V3C99_011365 or V3C99_011366 or V3C99_011368 or V3C99_011369 or V3C99_011370 or V3C99_011371 or V3C99_011372 or V3C99_018865
   Evidence: PMID 9380738

18. MAR02095, EC 2.5.1.18
   17beta-estradiol-3,4-quinone + GSH <-> 4-hydroxy-17beta-estradiol-2-S-glutathione  (cytosol)
   Genes: V3C99_001285 or V3C99_002273 or V3C99_008196 or V3C99_010488 or V3C99_011365 or V3C99_011366 or V3C99_011368 or V3C99_011369 or V3C99_011370 or V3C99_011371 or V3C99_011372 or V3C99_018865
   Evidence: PMID 12119004, 9380738

19. MAR02106, EC 2.5.1.18
   17beta-estradiol-2,3-quinone + GSH <-> 2-hydroxy-17beta-estradiol-4-S-glutathione  (cytosol)
   Genes: V3C99_001285 or V3C99_002273 or V3C99_008196 or V3C99_010488 or V3C99_011365 or V3C99_011366 or V3C99_011368 or V3C99_011369 or V3C99_011370 or V3C99_011371 or V3C99_011372 or V3C99_018865
   Evidence: PMID 9705753

20. MAR02110, EC 2.5.1.18
   17beta-estradiol-2,3-quinone + GSH <-> 2-hydroxy-17beta-estradiol-1-S-glutathione  (cytosol)
   Genes: V3C99_001285 or V3C99_002273 or V3C99_008196 or V3C99_010488 or V3C99_011365 or V3C99_011366 or V3C99_011368 or V3C99_011369 or V3C99_011370 or V3C99_011371 or V3C99_011372 or V3C99_018865
   Evidence: PMID 9380738

21. MAR02053, EC 1.14.14.1
   estrone + H+ + NADPH + O2 -> 16alpha-hydroxyestrone + H2O + NADP+  (cytosol)
   Genes: V3C99_008127 or V3C99_012815 or V3C99_013232 or V3C99_013894 or V3C99_015041 or V3C99_015153
   Evidence: PMID 12038704, 10337002

22. MAR02055, EC 1.14.13.67
   estrone + H+ + NADPH + O2 -> 2-hydroxyestrone + H2O + NADP+  (cytosol)
   Genes: V3C99_008127
   Evidence: PMID 9380738, 1449532

23. MAR02061, EC 1.11.1.7, 1.11.1.8, 1.11.2.2
   2-hydroxyestrone + H+ + H2O2 <-> estrone-2,3-semiquinone + 2 H2O  (cytosol)
   Genes: V3C99_007942

24. MAR02064
   estrone-2,3-semiquinone + O2 -> estrone-2,3-quinone + H+ + O2-  (cytosol)
   Evidence: PMID 9380738

25. MAR02043, EC 1.14.14.1
   estradiol-17beta + H+ + NADPH + O2 -> 2-hydroxyestradiol-17beta + H2O + NADP+  (endoplasmic reticulum)
   Genes: V3C99_008127 or V3C99_012815 or V3C99_013232 or V3C99_013894 or V3C99_015041 or V3C99_015153
   Evidence: PMID 9380738

26. MAR02047, EC 1.14.13.67
   estradiol-17beta + H+ + NADPH + O2 -> 4-hydroxy-17beta-estradiol + H2O + NADP+  (endoplasmic reticulum)
   Genes: V3C99_008127
   Evidence: PMID 1449532, 9380738

27. MAR02050, EC 1.14.13.67
   estrone + H+ + NADPH + O2 -> 4-hydroxyestrone + H2O + NADP+  (lysosome)
   Genes: V3C99_008127
   Evidence: PMID 9380738, 1449532

28. MAR02077, EC 1.11.1.7, 1.11.1.8, 1.11.2.2
   4-hydroxyestrone + H+ + H2O2 <-> estrone-3,4-semiquinone + 2 H2O  (lysosome)
   Genes: V3C99_007942

29. MAR02051, EC 1.14.13.67
   estrone + H+ + NADPH + O2 -> 4-hydroxyestrone + H2O + NADP+  (endoplasmic reticulum)
   Genes: V3C99_008127
   Evidence: PMID 9380738, 1449532

30. MAR02078, EC 1.11.1.7, 1.11.1.8, 1.11.2.2
   4-hydroxyestrone + H+ + H2O2 <-> estrone-3,4-semiquinone + 2 H2O  (endoplasmic reticulum)
   Genes: V3C99_007942

31. MAR02054, EC 1.14.14.1
   estrone + H+ + NADPH + O2 -> 16alpha-hydroxyestrone + H2O + NADP+  (endoplasmic reticulum)
   Genes: V3C99_008127 or V3C99_012815 or V3C99_013232 or V3C99_013894 or V3C99_015041 or V3C99_015153
   Evidence: PMID 12038704, 10337002

32. MAR02056, EC 1.14.13.67
   estrone + H+ + NADPH + O2 -> 2-hydroxyestrone + H2O + NADP+  (lysosome)
   Genes: V3C99_008127
   Evidence: PMID 9380738, 1449532

33. MAR02062, EC 1.11.1.7, 1.11.1.8, 1.11.2.2
   2-hydroxyestrone + H+ + H2O2 <-> estrone-2,3-semiquinone + 2 H2O  (lysosome)
   Genes: V3C99_007942

34. MAR02057, EC 1.14.13.67
   estrone + H+ + NADPH + O2 -> 2-hydroxyestrone + H2O + NADP+  (endoplasmic reticulum)
   Genes: V3C99_008127
   Evidence: PMID 9380738, 1449532

35. MAR02063, EC 1.11.1.7, 1.11.1.8, 1.11.2.2
   2-hydroxyestrone + H+ + H2O2 <-> estrone-2,3-semiquinone + 2 H2O  (endoplasmic reticulum)
   Genes: V3C99_007942

36. MAR02069, EC 2.5.1.18
   2-hydroxyestrone-1-S-glutathione <-> estrone-2,3-quinone + GSH  (mitochondria)
   Genes: V3C99_001285 or V3C99_002273 or V3C99_008196 or V3C99_010488 or V3C99_011365 or V3C99_011366 or V3C99_011368 or V3C99_011369 or V3C99_011370 or V3C99_011371 or V3C99_011372 or V3C99_018865
   Evidence: PMID 9380738, 12119004

37. MAR02073, EC 2.5.1.18
   2-hydroxyestrone-4-S-glutathione <-> estrone-2,3-quinone + GSH  (mitochondria)
   Genes: V3C99_001285 or V3C99_002273 or V3C99_008196 or V3C99_010488 or V3C99_011365 or V3C99_011366 or V3C99_011368 or V3C99_011369 or V3C99_011370 or V3C99_011371 or V3C99_011372 or V3C99_018865
   Evidence: PMID 9380738

38. MAR02084, EC 2.5.1.18
   4-hydroxyestrone-2-S-glutathione <-> estrone-3,4-quinone + GSH  (mitochondria)
   Genes: V3C99_001285 or V3C99_002273 or V3C99_008196 or V3C99_010488 or V3C99_011365 or V3C99_011366 or V3C99_011368 or V3C99_011369 or V3C99_011370 or V3C99_011371 or V3C99_011372 or V3C99_018865
   Evidence: PMID 9380738, 12119004

39. MAR02096, EC 2.5.1.18
   17beta-estradiol-3,4-quinone + GSH <-> 4-hydroxy-17beta-estradiol-2-S-glutathione  (mitochondria)
   Genes: V3C99_001285 or V3C99_002273 or V3C99_008196 or V3C99_010488 or V3C99_011365 or V3C99_011366 or V3C99_011368 or V3C99_011369 or V3C99_011370 or V3C99_011371 or V3C99_011372 or V3C99_018865
   Evidence: PMID 12119004, 9380738

40. MAR02107, EC 2.5.1.18
   17beta-estradiol-2,3-quinone + GSH <-> 2-hydroxy-17beta-estradiol-4-S-glutathione  (mitochondria)
   Genes: V3C99_001285 or V3C99_002273 or V3C99_008196 or V3C99_010488 or V3C99_011365 or V3C99_011366 or V3C99_011368 or V3C99_011369 or V3C99_011370 or V3C99_011371 or V3C99_011372 or V3C99_018865
   Evidence: PMID 9705753

41. MAR02111, EC 2.5.1.18
   17beta-estradiol-2,3-quinone + GSH <-> 2-hydroxy-17beta-estradiol-1-S-glutathione  (mitochondria)
   Genes: V3C99_001285 or V3C99_002273 or V3C99_008196 or V3C99_010488 or V3C99_011365 or V3C99_011366 or V3C99_011368 or V3C99_011369 or V3C99_011370 or V3C99_011371 or V3C99_011372 or V3C99_018865
   Evidence: PMID 9380738

42. MAR02070, EC 2.5.1.18
   2-hydroxyestrone-1-S-glutathione <-> estrone-2,3-quinone + GSH  (endoplasmic reticulum)
   Genes: V3C99_001285 or V3C99_002273 or V3C99_008196 or V3C99_010488 or V3C99_011365 or V3C99_011366 or V3C99_011368 or V3C99_011369 or V3C99_011370 or V3C99_011371 or V3C99_011372 or V3C99_018865
   Evidence: PMID 9380738, 12119004

43. MAR02074, EC 2.5.1.18
   2-hydroxyestrone-4-S-glutathione <-> estrone-2,3-quinone + GSH  (endoplasmic reticulum)
   Genes: V3C99_001285 or V3C99_002273 or V3C99_008196 or V3C99_010488 or V3C99_011365 or V3C99_011366 or V3C99_011368 or V3C99_011369 or V3C99_011370 or V3C99_011371 or V3C99_011372 or V3C99_018865
   Evidence: PMID 9380738

44. MAR02085, EC 2.5.1.18
   4-hydroxyestrone-2-S-glutathione <-> estrone-3,4-quinone + GSH  (endoplasmic reticulum)
   Genes: V3C99_001285 or V3C99_002273 or V3C99_008196 or V3C99_010488 or V3C99_011365 or V3C99_011366 or V3C99_011368 or V3C99_011369 or V3C99_011370 or V3C99_011371 or V3C99_011372 or V3C99_018865
   Evidence: PMID 9380738, 12119004

45. MAR02097, EC 2.5.1.18
   17beta-estradiol-3,4-quinone + GSH <-> 4-hydroxy-17beta-estradiol-2-S-glutathione  (endoplasmic reticulum)
   Genes: V3C99_001285 or V3C99_002273 or V3C99_008196 or V3C99_010488 or V3C99_011365 or V3C99_011366 or V3C99_011368 or V3C99_011369 or V3C99_011370 or V3C99_011371 or V3C99_011372 or V3C99_018865
   Evidence: PMID 12119004, 9380738

46. MAR02108, EC 2.5.1.18
   17beta-estradiol-2,3-quinone + GSH <-> 2-hydroxy-17beta-estradiol-4-S-glutathione  (endoplasmic reticulum)
   Genes: V3C99_001285 or V3C99_002273 or V3C99_008196 or V3C99_010488 or V3C99_011365 or V3C99_011366 or V3C99_011368 or V3C99_011369 or V3C99_011370 or V3C99_011371 or V3C99_011372 or V3C99_018865
   Evidence: PMID 9705753

47. MAR02112, EC 2.5.1.18
   17beta-estradiol-2,3-quinone + GSH <-> 2-hydroxy-17beta-estradiol-1-S-glutathione  (endoplasmic reticulum)
   Genes: V3C99_001285 or V3C99_002273 or V3C99_008196 or V3C99_010488 or V3C99_011365 or V3C99_011366 or V3C99_011368 or V3C99_011369 or V3C99_011370 or V3C99_011371 or V3C99_011372 or V3C99_018865
   Evidence: PMID 9380738

48. MAR02071, EC 2.5.1.18
   2-hydroxyestrone-1-S-glutathione <-> estrone-2,3-quinone + GSH  (peroxisome)
   Genes: V3C99_001285 or V3C99_002273 or V3C99_008196 or V3C99_010488 or V3C99_011365 or V3C99_011366 or V3C99_011368 or V3C99_011369 or V3C99_011370 or V3C99_011371 or V3C99_011372 or V3C99_018865
   Evidence: PMID 9380738, 12119004

49. MAR02075, EC 2.5.1.18
   2-hydroxyestrone-4-S-glutathione <-> estrone-2,3-quinone + GSH  (peroxisome)
   Genes: V3C99_001285 or V3C99_002273 or V3C99_008196 or V3C99_010488 or V3C99_011365 or V3C99_011366 or V3C99_011368 or V3C99_011369 or V3C99_011370 or V3C99_011371 or V3C99_011372 or V3C99_018865
   Evidence: PMID 9380738

50. MAR02086, EC 2.5.1.18
   4-hydroxyestrone-2-S-glutathione <-> estrone-3,4-quinone + GSH  (peroxisome)
   Genes: V3C99_001285 or V3C99_002273 or V3C99_008196 or V3C99_010488 or V3C99_011365 or V3C99_011366 or V3C99_011368 or V3C99_011369 or V3C99_011370 or V3C99_011371 or V3C99_011372 or V3C99_018865
   Evidence: PMID 9380738, 12119004

51. MAR02098, EC 2.5.1.18
   17beta-estradiol-3,4-quinone + GSH <-> 4-hydroxy-17beta-estradiol-2-S-glutathione  (peroxisome)
   Genes: V3C99_001285 or V3C99_002273 or V3C99_008196 or V3C99_010488 or V3C99_011365 or V3C99_011366 or V3C99_011368 or V3C99_011369 or V3C99_011370 or V3C99_011371 or V3C99_011372 or V3C99_018865
   Evidence: PMID 12119004, 9380738

52. MAR02109, EC 2.5.1.18
   17beta-estradiol-2,3-quinone + GSH <-> 2-hydroxy-17beta-estradiol-4-S-glutathione  (peroxisome)
   Genes: V3C99_001285 or V3C99_002273 or V3C99_008196 or V3C99_010488 or V3C99_011365 or V3C99_011366 or V3C99_011368 or V3C99_011369 or V3C99_011370 or V3C99_011371 or V3C99_011372 or V3C99_018865
   Evidence: PMID 9705753

53. MAR02113, EC 2.5.1.18
   17beta-estradiol-2,3-quinone + GSH <-> 2-hydroxy-17beta-estradiol-1-S-glutathione  (peroxisome)
   Genes: V3C99_001285 or V3C99_002273 or V3C99_008196 or V3C99_010488 or V3C99_011365 or V3C99_011366 or V3C99_011368 or V3C99_011369 or V3C99_011370 or V3C99_011371 or V3C99_011372 or V3C99_018865
   Evidence: PMID 9380738

54. MAR02089, EC 1.11.1.7, 1.11.1.8, 1.11.2.2
   17beta-estradiol-3,4-semiquinone + 2 H2O <-> 4-hydroxy-17beta-estradiol + H2O2  (lysosome)
   Genes: V3C99_007942

55. MAR02091
   17beta-estradiol-3,4-semiquinone + O2 -> 17beta-estradiol-3,4-quinone + O2-  (cytosol)
   Evidence: PMID 9380738

56. MAR02100, EC 1.11.1.7, 1.11.1.8, 1.11.2.2
   17beta-estradiol-2,3-semiquinone + 2 H2O <-> 2-hydroxyestradiol-17beta + H+ + H2O2  (lysosome)
   Genes: V3C99_007942

57. MAR02102
   17beta-estradiol-2,3-semiquinone + O2 -> 17beta-estradiol-2,3-quinone + H+ + O2-  (cytosol)
   Evidence: PMID 9380738